N4-(9-ethyl-9H-carbazol-3-yl)-N2-(3-morpholin-4-ylpropyl)-pyrimidine-2,4-diamine
Mus musculus, Comparative Toxicogenomics Database, MeSH C572775

Interactions in context:
- N4-(9-ethyl-9H-carbazol-3-yl)-N2-(3-morpholin-4-ylpropyl)-pyrimidine-2,4-diamine inhibits the reaction [Harmine results in increased expression of UCP1 mRNA] (PMID 27805061)
